An enzyme

## Reaction
  geranylgeranyl diphosphate = pseudolaratriene + diphosphate

## Reactions in KEGG
  Geranylgeranyl diphosphate <=> Pseudolaratriene + Diphosphate (R11845)

## Substrates
  geranylgeranyl diphosphate

## Products
  pseudolaratriene; diphosphate

This enzyme is pseudolaratriene synthase.
EC 4.2.3.180
Class: Lyases > Carbon-oxygen lyases > Acting on phosphates
Systematic name: geranylgeranyl-diphosphate diphosphate-lyase (cyclizing, pseudolaradiene-forming)
Also called: PxaTPS8

## Comment
  Isolated from the plant Pseudolarix amabilis (golden larch). The product is oxidized to pseudolaric acid B, a microtubule-destabilizing agent.

## History
  EC 4.2.3.180 created 2017

## References
  Mafu S et al. Biosynthesis of the microtubule-destabilizing diterpene pseudolaric acid B from golden larch involves an unusual diterpene synthase. Proc Natl Acad Sci U S A 114:974-979 (2017) PMID:28096378
